momilactone A biosynthesis

Organisms with evidence: Oryza sativa, Oryza sativa Japonica Group
Source: MetaCyc

Identifier: PWY-7477
Pathway class: Terpenoid Phytoalexin Biosynthesis
Linked pathways: (-)-9β-pimara-7,15-diene -> diterpene phytoalexins precursors biosynthesis
Expected taxonomic range: Embryophyta
Expected taxonomic range: Embryophyta

Reactions in order:
1. (-)-9β-pimara-7,15-diene + oxygen + a reduced [NADPH-hemoprotein reductase] => (-)-9β-pimara-7,15-dien-19-ol + an oxidized [NADPH-hemoprotein reductase] + H2O (RXN-12880)
   enzyme: (-)-9β-pimara-7,15-diene monooxygenase [Oryza sativa], encoded by CYP99A3 (Os04g0178400)
2. (-)-9β-pimara-7,15-dien-19-ol + oxygen + a reduced [NADPH-hemoprotein reductase] => (-)-9β-pimara-7,15-dien-19-al + an oxidized [NADPH-hemoprotein reductase] + 2 H2O (RXN-12881)
   enzyme: (-)-9β-pimara-7,15-dien-19-ol dehydrogenase [Oryza sativa], encoded by CYP99A3 (Os04g0178400)
3. (-)-9β-pimara-7,15-dien-19-al + oxygen + a reduced [NADPH-hemoprotein reductase] => (-)-9β-pimara-7,15-dien-19-oate + an oxidized [NADPH-hemoprotein reductase] + H2O + H+ (RXN-12882)
   enzyme: (-)-9β-pimara-7,15-dien-19-al monooxygenase [Oryza sativa], encoded by CYP99A3 (Os04g0178400)
4. (-)-9β-pimara-7,15-dien-19-oate => 3β-hydroxy-9β-pimara-7,15-diene-19,6β-olide (RXN-15399)
   no enzyme is linked to this step in the database
5. (-)-9β-pimara-7,15-diene + a reduced [NADPH-hemoprotein reductase] + oxygen => 6β-hydroxy-syn-pimaradiene + an oxidized [NADPH-hemoprotein reductase] + H2O (EC 1.14.14.-; RXN-15452)
   enzyme: syn-pimaradiene 6β-hydroxylase [Oryza sativa], encoded by CYP76M8 (Os02g0569400); activated by (-)-methyl jasmonate
6. 6β-hydroxy-syn-pimaradiene => 3β-hydroxy-9β-pimara-7,15-diene-19,6β-olide (RXN-15453)
   no enzyme is linked to this step in the database
7. 3β-hydroxy-9β-pimara-7,15-diene-19,6β-olide + NAD(P)+ => momilactone A + NAD(P)H + H+ (EC 1.1.1.295; RXN-9290)
   enzyme: momilactone-A synthase [Oryza sativa], encoded by OsMAS (Os04g0179200)
   follows step 4

Genes (3): CYP99A3, CYP76M8, OsMAS
